Pathway: L-tryptophan biosynthesis
Organism: Hahella chejuensis (strain KCTC 2396)

Class: Amino-acid biosynthesis

Sub-pathway: L-tryptophan from chorismate
Step 2 of 5: Anthranilate phosphoribosyltransferase, gene trpD (HCH_06127), UniProt Q2S999, EC 2.4.2.18
  N-(5-phospho-beta-D-ribosyl)anthranilate + diphosphate = 5-phospho-alpha-D-ribose 1-diphosphate + anthranilate [RHEA:11768]
  Cofactors: Mg(2+)
  Evidence for the pathway: by sequence model
Step 3 of 5: N-(5'-phosphoribosyl)anthranilate isomerase, gene trpF (HCH_02435), UniProt Q2SJD2, EC 5.3.1.24
  N-(5-phospho-beta-D-ribosyl)anthranilate = 1-(2-carboxyphenylamino)-1-deoxy-D-ribulose 5-phosphate [RHEA:21540]
  Evidence for the pathway: by sequence model
